Osr1 (MGI:MGI:1344424)
GO-CAM causal activity model. Organism: Mus musculus.

Annotated activities:
- Osr1 acts causally upstream of or within intermediate mesoderm development (results in development of stomach pyloric region muscularis) [mutant phenotype: PMID 16223478]
- Osr1 acts causally upstream of or within heart development (results in development of interventricular septum) [mutant phenotype: PMID 16223478]
- Osr1 acts causally upstream of or within heart development (results in development of right atrium venous valve) [mutant phenotype: PMID 16223478]
- Osr1 acts causally upstream of or within metanephros development (results in development of metanephric mesenchyme) [mutant phenotype: PMID 16223478]
- Osr1 acts causally upstream of or within intermediate mesoderm development (results in development of metanephric mesenchyme) [mutant phenotype: PMID 16223478]
- Osr1 acts causally upstream of or within heart development (results in development of interatrial septum) [mutant phenotype: PMID 16223478]
- Osr1 acts causally upstream of or within gonad development (results in development of stomach pyloric region muscularis) [mutant phenotype: PMID 16223478]